Pathway: CDP-diacylglycerol biosynthesis
Organism: Shigella boydii serotype 18 (strain CDC 3083-94 / BS512)

Class: Phospholipid metabolism

Sub-pathway: CDP-diacylglycerol from sn-glycerol 3-phosphate
Step 1 of 3: Glycerol-3-phosphate acyltransferase, gene plsB (SbBS512_E4556), UniProt B2TX75, EC 2.3.1.15
  sn-glycerol 3-phosphate + an acyl-CoA = a 1-acyl-sn-glycero-3-phosphate + CoA [RHEA:15325]
  Location: Cell inner membrane; Peripheral membrane protein; Cytoplasmic side
  Evidence for the pathway: by sequence model
